SynGO synapse annotation of Cttnbp2
Organism: Mus musculus
Type: Gene Ontology causal activity model
Rationale: CTTNBP2 interacts with the actin-binding protein cortactin (CTTN; SynGo ID 223) and is localized in dendritic spines, co-localizing with PSD-95 and F-actin. 9/3/2017 Pim: -literal; "Together, these immunofluorescence experiments identified the synaptic distribution of CTTNBP2 in cultured neurons and mouse brains and suggested an association of CTTNBP2 with actin cytoskeletons.". Experimental description: from the figure legend: "Immunohistochemistry of adult mouse hippocampus with CTTNBP2 antibody" (Figure 3). Also, shows dendritic spine localization in rat hippocampal neurons. 9/3/2017 Pim: -species of cultured neurons (Fig.3A-D) is **rat**. -species of brain slices (Fig.3E) is **mouse**. -Species of the myc-tagged over-expressed CTTNBP2 proteins is **mouse** since cloned from RIKEN sequence RIKEN 4732477G22 and IMAGE 6833056. -Final annotation made against **mouse**

Annotated activities:
1. activity of Cttnbp2 [cell-based assay, confocal microscopy, immunodetection assay, over expression analysis: PMID 22262902]
   occurs in: postsynaptic actin cytoskeleton (part of glutamatergic synapse) [PMID 22262902]

Gene products: Cttnbp2